MNXR201483: reaction in the MetaNetX namespace

Reaction: a 2-acyl-sn-glycero-3-phosphoethanolamine + hexadecanoyl-CoA = 1-hexadecanoyl-2-acyl-sn-glycero-3-phosphoethanolamine + CoA
Not balanced or not checked.
Compounds:
- a 2-acyl-sn-glycero-3-phosphoethanolamine (MNXM101606; chebi:65213), C6H13NO7P*, charge 0, SMILES [*]C(=O)O[C@H](CO)COP(=O)([O-])OCC[NH3+]
- hexadecanoyl-CoA (MNXM1106160; chebi:57379), C37H62N7O17P3S, charge -4, SMILES CCCCCCCCCCCCCCCC(=O)SCCNC(=O)CCNC(=O)[C@H](O)C(C)(C)COP(=O)([O-])OP(=O)([O-])OC[C@H]1O[C@@H](N2C=NC3=C2N=CN=C3N)[C@H](O)[C@@H]1OP(=O)([O-])[O-]
- 1-hexadecanoyl-2-acyl-sn-glycero-3-phosphoethanolamine (MNXM150046; chebi:77370), C22H43NO8P*, charge 0, SMILES [*]C(=O)O[C@H](COC(=O)CCCCCCCCCCCCCCC)COP(=O)([O-])OCC[NH3+]
- CoA (MNXM727276; chebi:57287), C21H32N7O16P3S, charge -4, SMILES CC(C)(COP(=O)([O-])OP(=O)([O-])OC[C@H]1O[C@@H](N2C=NC3=C2N=CN=C3N)[C@H](O)[C@@H]1OP(=O)([O-])[O-])[C@@H](O)C(=O)NCCC(=O)NCCS

The same reaction in each source database:
- Rhea 70595: a 2-acyl-sn-glycero-3-phosphoethanolamine + hexadecanoyl-CoA = 1-hexadecanoyl-2-acyl-sn-glycero-3-phosphoethanolamine + CoA
